AR-BAG1-HSP1A1 complex
Homo sapiens, CORUM

Overexpression of HSP70 (HSP1A1) further potentiated the enhancing action of BAG-1L on transactivation by the androgen receptor (AR). The AR, HSP70, and BAG-1L are all targeted to the androgen response elements of the gene that encodes prostate-specific antigen (PSE).

Functions: nucleus; response to testosterone; positive regulation of DNA-templated transcription; cellular response to steroid hormone stimulus
Drugs: Using luciferase reporter gene experiments in PC3 cells, it was shown that (the non-FDA approved drug) dihydrotestosterone (DHT) increases the transactivation activity of the AR-BAG1-HSP1A1 complex (PMID: 14517289).
Cell line: LNCaP cells
Purification: coimmunoprecipitation; chromatin immunoprecipitation assay
Reference: PMID 14517289

Subunits (3):
- AR (androgen receptor): Androgen receptor
- BAG1 (BAG cochaperone 1): BAG family molecular chaperone regulator 1
- HSPA1A (heat shock protein family A (Hsp70) member 1A): Heat shock 70 kDa protein 1A
